Protein: Tbx2 (T-box 2)
Species: Mus musculus
Database: PhosphoSitePlus regulatory sites
Protein type: DNA-binding; Transcription factor
UniProt: Q60707

Modified sites with a known effect (3):
- S336 phosphorylation: PAREPPPsPSAAPSP | domain TBX | function: activity, induced; protein stabilization; intracellular localization | process: transcription, inhibited | note: relocalizes into nuclei after UV radiation | PMID 18025091
- S623 phosphorylation: ARPRLRFsPYQIPVT | function: activity, induced; protein stabilization; intracellular localization | process: transcription, inhibited | note: relocalizes into nuclei after UV radiation | PMID 18025091
- S675 phosphorylation: GPSRGALsPSGSAKE | function: activity, induced; protein stabilization; intracellular localization | process: transcription, inhibited | note: relocalizes into nuclei after UV radiation | PMID 18025091
